MARK4 (Homo sapiens): relations recorded in PhosphoSitePlus

MARK4 controls phosphorylation of TNK1 [PMID 16964243, 18669648, 18691976, 19369195, 19651622, 19664994 and 19 more].
MARK4 has its phosphorylation controlled by STK11 [PMID 14676191, 14976552, 17192257, 18691976, 19276368, 19362540 and 19 more].